FK 888
organism not stated, Comparative Toxicogenomics Database, MeSH C078949

Interactions in context:
- FK 888 binds to and results in decreased activity of TACR1 protein (PMID 9308027)
